Data on one enzyme class from the literature (BRENDA) (part 8 of 11)

Subunits:
- 3 catalytic subunits; Paracoccus denitrificans [Dadak 2008]
- all the bc1 complexes contain three redox prosthetic group bearing subunits (cytochrome b, cytochrome c1, and Rieske iron-sulfur protein) with varying numbers (ranging from 0 to 8) of non-redox prosthetic group bearing (supernumerary) subunits; Cereibacter sphaeroides [Zhou 2012]
- blue-native PAGE analysis: supercomplex composed of dimeric complex III and two copies of monomeric complex IV, supercomplex composed of dimeric complex III and one copy of monomeric complex IV, dimeric complex III; Saccharomyces cerevisiae [Braun 2009]
- enzyme complex is a dimer of oligomeric complexes with 11 subunits, composition analysis by mass spectrometry, overview; Rattus norvegicus [Sun 2003]
- enzyme complex subunit composition and stoichiometry, subunits of 14, 21, 25, 32, 40, and 55 kDa, overview; Aquifex aeolicus [Schuetz 2003]
- enzyme is part of the mitochondrial cytochrome bc1 complex; Bos taurus [Zhang 2002]
- interaction analysis between monomers of the dimeric enzyme complex; Saccharomyces cerevisiae [Covian 2004]
- modeling the variations in cytochrome b structure with the mutated bc1 complexes; Saccharomyces cerevisiae [Kessl 2005]
- secondary structure of yeast cytochrome b and a view of center N, overview; Saccharomyces cerevisiae [Ding 2006]
- separation of multienzyme complex III components, mass spectrometral analysis, complex composition, overview; Mus musculus, Bos taurus [Schilling 2006]
- spectroscopic enzyme complex composition analysis, structural changes upon cofactor or substrate binding, overview; Paracoccus denitrificans [Ritter 2003]
- structural organization of complex III, subunit composition of bc1, and structures of the bc1 subunits essential for electron transport function, overview; Gallus gallus, Paracoccus denitrificans, Saccharomyces cerevisiae, Bos taurus, Cereibacter sphaeroides, Spinacia oleracea, Rhodobacter capsulatus [Xia 2013]
- structure modeling and analysis, overview; Bos taurus [Cape 2005a]
- the Rhodobacter sphaeroides complex contains four protein subunits: three core subunits and one supernumerary subunit; Cereibacter sphaeroides [Yin 2010]
- x * 18000, SDS-PAGE of subunit ActE, truncated protein lacking 26 amino acid signal sequence; Rhodothermus marinus [Refojo 2017]
- x * 43000, PTD-enzyme fusion protein, SDS-PAGE; Homo sapiens [Chang 2015]
- dimer; Bos taurus, Neurospora crassa, Cereibacter sphaeroides, Saccharomyces cerevisiae [Wikström 1981, von Jagow 1978, Schaegger 1995, Guergova-Kuras 1999, Gutierrez-Cirlos 2002]
- dimer (2 * 250000, SDS-PAGE); Rattus norvegicus [Sun 2003]
- dimer (2 * 270000); Bos taurus [Valpuesta 1986]
- dimer (complex composition, binding structure of cytochromes, crystal structure, overview); Saccharomyces cerevisiae [Hunte 2002]
- dimer (cytochrome bc1 complex, electron transfer complex structure); Saccharomyces cerevisiae [Trumpower 2002]
- dimer (dimeric cytochrome bc1 complex, structure overview); Saccharomyces cerevisiae [Covian 2006]
- dimer (each monomeric subunit contains 2 cytochromes b, 2 * 30000, a cytochrome c1, 1 * 31000, an iron-sulfur subunit, 1 * 25000 and 6 subunits without known prosthetic groups, 1 * 9000, 1 * 11000, 1 * 14000, 1 * 45000 and 1 * 52000); Neurospora crassa [Weiss 1979]
- dimer (each monomeric unit consists of 9 different subunits); Neurospora crassa [Linke 1986, Weiss 1987]
- dimer (enzyme complex); Bos taurus [Gao 2003]
- dimer (subunit I: 50000 Da, subunit II: 45000 Da, Rieske iron-sulfur protein 22000 Da and for subunits from 14000-8000 Da); Neurospora crassa [Linke 1986]
- dimer truncation of the organism-specific, acidic N-terminus of cytochrome c1 changes the oligomerization state of the enzyme to a dimer; Paracoccus denitrificans [Kleinschroth 2011]
- dodecamer (subunits I, II, III, IV, V, VI, VIIA, VIIB, VIII, IX, X and XI); Bos taurus [Gonzales-Halphen 1988]
- heptamer; Bos taurus, Saccharomyces cerevisiae, Neurospora crassa [Katan 1976, Marres 1977, Nelson 1978, Palmer 1978, Van Loon 1983a, Speck 1984, Usui 1990]
- heptamer (1 * 44000 + 1 * 40000 + 2 * 32000 + 1 * 17000 + 1 * 14000 + 1 * 11000, SDS-PAGE); Saccharomyces cerevisiae [Katan 1976]
- heptamer (1 * 44000 + 1 * 43000 + 1 * 32000 + 1 * 24000 + 1 * 22000 + 1 * 20000 + 1 * 18000, SDS-PAGE, 12% gel); Bos taurus [Palmer 1978]
- heptamer (1 * 47000 + 1 * 45000 + 1 * 30000 + 1 * 25000 + 1 * 16000 + 1 * 10000 + 1 * 6000, SDS-PAGE); Bos taurus, Neurospora crassa [Engel 1983]
- heptamer (1 * 50000 + 1 * 47000 + 1 * 29000 + 1 * 26000 + 1 * 15000 + 1 * 13000 + 1 * 10000, SDS-PAGE); Bos taurus [Nelson 1978]
- nonamer; Bos taurus [Borchart 1986]
- nonamer (9 subunits range in size from 7200-44000 Da); Saccharomyces cerevisiae [Schmitt 1990]
- octamer; Saccharomyces cerevisiae, Neurospora crassa, Bos taurus [Marres 1977, Van Loon 1982, Tzagoloff 1986, Schaegger 1995]
- octamer (1 * 43000 + 1 * 40000 + 1 * 28000 + 1 * 29000 + 1 * 24000 + 1 * 12000 + 1 * 8000 + 1 * 5000, stoichiometry determination); Bos taurus [Marres 1977]
- octamer (1 * 44000 + 1 * 40000 + 2 * 31000 + 1 * 25000 + 1 * 17000 + 1 * 14000 + 1 * 11000, SDS-PAGE); Saccharomyces cerevisiae [Van Loon 1983a]
- octamer (1 * 46000 + 1 * 43000 + 1 * 29000 + 1 * 28000 + 1 * 24000 + 1 * 12000 + 1 * 8000 + 1 * 6000, SDS-PAGE); Bos taurus [Wikström 1981]
- octamer (1 * 48960 + 1 * 46808 + 1 * 42727 + 1 * 27350 + 1 * 21630 + 1 * 13380 + 1 * 9261 + 1 * 8053, calculated from the amino acid sequence of the mature protein); Homo sapiens [Schaegger 1995]
- octamer (1 * 49000 + 1 * 45000 + 1 * 34000 + 1 * 29000 + 1 * 24000 + 1 * 12700 + 1 * 11000 + 1 * 9000, SDS-PAGE); Bos taurus [Marres 1977]
- octamer (1 * 50000 + 1 * 45000 + 2 * 31000 + 1 * 25000 + 1 * 14000 + 1 * 11500 + 1 * 11200, SDS-PAGE); Neurospora crassa [Van Loon 1983a]
- octamer (1 * 52000 + 1 * 45000 + 1 * 31000 + 1 * 30000 + 1 * 25000 + 1 * 14000 + 1 * 12000 + 1 * 9000, SDS-PAGE); Neurospora crassa [Wikström 1981]
- octamer (composed of 8 different subunits with molecular weights ranging from 11-44 kDa); Saccharomyces cerevisiae [Tzagoloff 1986]
- oligomer (1 * 22500 + 1 * 31000/38000 + 1 * 22000 + 1 * 16000 + 1 * 8000, cytochrome b, cytochrome f, Rieske FeS protein, SDS-PAGE); Trichormus variabilis [Hauska 1983]
- oligomer (1 * 23000 + 1 * 33000/34000 + 1 * 20000 + 1 * 17000 + 1 * 5000, cytochrome b, cytochrome c1, Rieske FeS protein, SDS-PAGE); Spinacia oleracea [Hauska 1983]
- oligomer (1 * 23000 + 1 * 33000/34000 + 1 * 20000 + 1 * 17000 + 1 * 5000, cytochrome b, cytochrome f, Rieske FeS protein, SDS-PAGE); Spinacia oleracea [Hauska 1983]
- oligomer (1 * 40000 + 1 * 34000 + 1 * 25000 + 1 + 6000, cytochrome b, cytochrome c1, SDS-PAGE); Cereibacter sphaeroides [Hauska 1983]
- oligomer (1 * 47000 + 1 * 39000 + 2 * 31000 + 1 * 23000 + 1 * 14000 + 1 * 13000 + 1 * 11000, core protein 1, core protein 2, cytochrome b, cytochrome c1, Riseke FeS protein, SDS-PAGE); Saccharomyces cerevisiae [Hauska 1983]
- oligomer (1 * 49000 + 1 * 45000 + 1 * 34000 + 1 * 29000 + 1 * 24000 + 1 * 13000 + 1 * 11000, core protein 1, core protein 2, cytochrome b, cytochrome c1, Rieske FeS protein, SDS-PAGE); Bos taurus [Hauska 1983]
- oligomer (1 * 52000 + 1 * 45000 + 1 * 30000 + 1 * 31000 + 1 * 25000 + 1 * 14000 + 1 * 12000 + 1 * 9000, core protein 1, core protein 2, cytochrome b, cytochrome c1, Riseke FeS protein, SDS-PAGE); Neurospora crassa [Hauska 1983]
- oligomer (2 * 15000 + 1 * 43000 + 1 * 25000 + 1 * 11500 + 1 * 47000 + 1 * 43000 + 1 * 8000, multicomponent complex with 2 molecules of cytochrome b, one molecule each of cytochrome c1, iron-sulfur protein, antimycin-binding protein, core protein I, core protein II and one unknown peptide, SDS-PAGE); Bos taurus [Rieske 1976]
- pentamer; Spinacia oleracea [Palmer 1978, Yang 1986]
- pentamer (1 + 47000 + 1 * 35000 + 1 * 21000 + 1 * 15000 + 1 * 13000, SDS-PAGE); Saccharomyces cerevisiae [Palmer 1978]
- tetramer; Cereibacter sphaeroides, Rhodobacter capsulatus [Nelson 1977, Andrews 1990]
- tetramer (1 * 40000 + 1 * 34000 + 1 * 24000 + 1 * 14000, SDS-PAGE); Cereibacter sphaeroides [Andrews 1990]
- tetramer (1 * 40100 + 1 * 32600 + 1 * 19000 + 1 * 14000, SDS-PAGE); Cereibacter sphaeroides [Guergova-Kuras 1999]
- tetramer (1 * 48000 + 1 * 30000 + 1 * 24000 + 1 * 12000, SDS-PAGE); Cereibacter sphaeroides [Yu 1982b]
- trimer; Blastochloris viridis, Cereibacter sphaeroides, Rhodobacter capsulatus, Paracoccus denitrificans, Rhodospirillum rubrum [Gabellini 1982, Yang 1986, Daldal 1987, Meinhardt 1987, Kriauciunas 1989, Schmitt 1990, Robertson 1993, Saribas 1995]
- trimer (1 * 35000 + 1 * 31000 + 1 * 22400, cytochrome b, cytochrome c1 and Rieske iron-sulfur protein, SDS-PAGE); Rhodospirillum rubrum [Kriauciunas 1989]
- trimer (1 * 40000 + 1 * 34000 + 1 * 25000); Cereibacter sphaeroides [Gabellini 1982]
- trimer (1 * 44000 + 1 * 33000 + 1 * 24000, cytochrome b, cytochrome c1 and [2Fe-2S] cluster, SDS-PAGE); Rhodobacter capsulatus [Robertson 1993]
- trimer (1 * 62000 + 1 * 39000 + 1 * 20000); Paracoccus denitrificans [Yang 1986]
- trimer (1 * 62000 + 1 * 39000 + 1 * 20000, cytochrome c1, cytochrome b, Rieske-type iron-sulfur protein, SDS-PAGE); Paracoccus denitrificans [Yang 1986]
- undecamer; Bos taurus [Schaegger 1986, Bouzidi 1996, Orii 1997]
- undecamer (1 * 49209 + 1 * 46520 + 1 * 42588 + 1 * 27285 + 1 * 21608 + 1 * 13345 + 1 * 9588 + 1 * 9174 + 1 * 7955 + 1 * 7326 + 1 * 6519, core protein I, core protein II, cytochrome b, cytochrome c1, iron-sulfur protein, cytochrome b-associated protein, core associated protein, hinge protein, ISP targeting peptide, cytochrome c1-associated protein, ISP-associated protein, calculated from amino acid sequence of the mature protein); Bos taurus [Schaegger 1995]
- undecamer (11 subunits, 3 of these proteins carry the 4 redox centres while the 8 surplus subunits do not contain redox centres, 2 core proteins 1 * 47000 + 1 * 45000, ubiquinone-binding protein, 1 * 13400 + 1 * 9500 + 1 * 9200 + 1 * 8000 + 1 * 6400, SDS-PAGE); Bos taurus [Borchart 1986]
- undecamer (11 subunits, cytochrome b, cytochrome c1 and iron-sulfur protein carrying redox centers, 8 surplus subunits lacking redox centers, 2 core proteins and 1 * 6400 + 1 * 7200 + 1 * 9200 + 1 * 11000 and 1 * 13400); Bos taurus [Borchart 1985]

Molecular weight:
- 10000 Da (1 * 47000 + 1 * 45000 + 1 * 30000 + 1 * 25000 + 1 * 16000 + 1 * 10000 + 1 * 6000, SDS-PAGE); Bos taurus, Neurospora crassa [Engel 1983]
- 10000 Da (1 * 50000 + 1 * 47000 + 1 * 29000 + 1 * 26000 + 1 * 15000 + 1 * 13000 + 1 * 10000, SDS-PAGE); Bos taurus [Nelson 1978]
- 11000 Da (1 * 44000 + 1 * 40000 + 2 * 31000 + 1 * 25000 + 1 * 17000 + 1 * 14000 + 1 * 11000, SDS-PAGE); Saccharomyces cerevisiae [Van Loon 1983a]
- 11000 Da (1 * 44000 + 1 * 40000 + 2 * 32000 + 1 * 17000 + 1 * 14000 + 1 * 11000, SDS-PAGE); Saccharomyces cerevisiae [Katan 1976]
- 11000 Da (1 * 47000 + 1 * 39000 + 2 * 31000 + 1 * 23000 + 1 * 14000 + 1 * 13000 + 1 * 11000, core protein 1, core protein 2, cytochrome b, cytochrome c1, Riseke FeS protein, SDS-PAGE); Saccharomyces cerevisiae [Hauska 1983]
- 11000 Da (1 * 49000 + 1 * 45000 + 1 * 34000 + 1 * 29000 + 1 * 24000 + 1 * 12700 + 1 * 11000 + 1 * 9000, SDS-PAGE); Bos taurus [Marres 1977]
- 11000 Da (1 * 49000 + 1 * 45000 + 1 * 34000 + 1 * 29000 + 1 * 24000 + 1 * 13000 + 1 * 11000, core protein 1, core protein 2, cytochrome b, cytochrome c1, Rieske FeS protein, SDS-PAGE); Bos taurus [Hauska 1983]
- 11000 Da (11 subunits, cytochrome b, cytochrome c1 and iron-sulfur protein carrying redox centers, 8 surplus subunits lacking redox centers, 2 core proteins and 1 * 6400 + 1 * 7200 + 1 * 9200 + 1 * 11000 and 1 * 13400); Bos taurus [Borchart 1985]
- 11000 Da (each monomeric subunit contains 2 cytochromes b, 2 * 30000, a cytochrome c1, 1 * 31000, an iron-sulfur subunit, 1 * 25000 and 6 subunits without known prosthetic groups, 1 * 9000, 1 * 11000, 1 * 14000, 1 * 45000 and 1 * 52000); Neurospora crassa [Weiss 1979]
- 11200 Da (1 * 50000 + 1 * 45000 + 2 * 31000 + 1 * 25000 + 1 * 14000 + 1 * 11500 + 1 * 11200, SDS-PAGE); Neurospora crassa [Van Loon 1983a]
- 114000 Da (calculated from subunit composition); Neurospora crassa [Weiss 1979]
- 11500 Da (1 * 50000 + 1 * 45000 + 2 * 31000 + 1 * 25000 + 1 * 14000 + 1 * 11500 + 1 * 11200, SDS-PAGE); Neurospora crassa [Van Loon 1983a]
- 11500 Da (2 * 15000 + 1 * 43000 + 1 * 25000 + 1 * 11500 + 1 * 47000 + 1 * 43000 + 1 * 8000, multicomponent complex with 2 molecules of cytochrome b, one molecule each of cytochrome c1, iron-sulfur protein, antimycin-binding protein, core protein I, core protein II and one unknown peptide, SDS-PAGE); Bos taurus [Rieske 1976]
- 12000 Da (1 * 43000 + 1 * 40000 + 1 * 28000 + 1 * 29000 + 1 * 24000 + 1 * 12000 + 1 * 8000 + 1 * 5000, stoichiometry determination); Bos taurus [Marres 1977]
- 12000 Da (1 * 46000 + 1 * 43000 + 1 * 29000 + 1 * 28000 + 1 * 24000 + 1 * 12000 + 1 * 8000 + 1 * 6000, SDS-PAGE); Bos taurus [Wikström 1981]
- 12000 Da (1 * 48000 + 1 * 30000 + 1 * 24000 + 1 * 12000, SDS-PAGE); Cereibacter sphaeroides [Yu 1982b]
- 12000 Da (1 * 52000 + 1 * 45000 + 1 * 30000 + 1 * 31000 + 1 * 25000 + 1 * 14000 + 1 * 12000 + 1 * 9000, core protein 1, core protein 2, cytochrome b, cytochrome c1, Riseke FeS protein, SDS-PAGE); Neurospora crassa [Hauska 1983]
- 12000 Da (1 * 52000 + 1 * 45000 + 1 * 31000 + 1 * 30000 + 1 * 25000 + 1 * 14000 + 1 * 12000 + 1 * 9000, SDS-PAGE); Neurospora crassa [Wikström 1981]
- 121000 Da (calculation from cytochrome content); Paracoccus denitrificans [Yang 1986]
- 12300 Da (subunit VI, SDS-PAGE); Bos taurus [Shimomura 1986]
- 12700 Da (1 * 49000 + 1 * 45000 + 1 * 34000 + 1 * 29000 + 1 * 24000 + 1 * 12700 + 1 * 11000 + 1 * 9000, SDS-PAGE); Bos taurus [Marres 1977]
- 13000 Da (1 * 47000 + 1 * 39000 + 2 * 31000 + 1 * 23000 + 1 * 14000 + 1 * 13000 + 1 * 11000, core protein 1, core protein 2, cytochrome b, cytochrome c1, Riseke FeS protein, SDS-PAGE); Saccharomyces cerevisiae [Hauska 1983]
- 13000 Da (1 * 49000 + 1 * 45000 + 1 * 34000 + 1 * 29000 + 1 * 24000 + 1 * 13000 + 1 * 11000, core protein 1, core protein 2, cytochrome b, cytochrome c1, Rieske FeS protein, SDS-PAGE); Bos taurus [Hauska 1983]
- 13000 Da (1 * 50000 + 1 * 47000 + 1 * 29000 + 1 * 26000 + 1 * 15000 + 1 * 13000 + 1 * 10000, SDS-PAGE); Bos taurus [Nelson 1978]
- 13000 Da (1 + 47000 + 1 * 35000 + 1 * 21000 + 1 * 15000 + 1 * 13000, SDS-PAGE); Saccharomyces cerevisiae [Palmer 1978]
- 13345 Da (1 * 49209 + 1 * 46520 + 1 * 42588 + 1 * 27285 + 1 * 21608 + 1 * 13345 + 1 * 9588 + 1 * 9174 + 1 * 7955 + 1 * 7326 + 1 * 6519, core protein I, core protein II, cytochrome b, cytochrome c1, iron-sulfur protein, cytochrome b-associated protein, core associated protein, hinge protein, ISP targeting peptide, cytochrome c1-associated protein, ISP-associated protein, calculated from amino acid sequence of the mature protein); Bos taurus [Schaegger 1995]
- 13380 Da (1 * 48960 + 1 * 46808 + 1 * 42727 + 1 * 27350 + 1 * 21630 + 1 * 13380 + 1 * 9261 + 1 * 8053, calculated from the amino acid sequence of the mature protein); Homo sapiens [Schaegger 1995]
- 13400 Da (11 subunits, 3 of these proteins carry the 4 redox centres while the 8 surplus subunits do not contain redox centres, 2 core proteins 1 * 47000 + 1 * 45000, ubiquinone-binding protein, 1 * 13400 + 1 * 9500 + 1 * 9200 + 1 * 8000 + 1 * 6400, SDS-PAGE); Bos taurus [Borchart 1986]
- 13400 Da (11 subunits, cytochrome b, cytochrome c1 and iron-sulfur protein carrying redox centers, 8 surplus subunits lacking redox centers, 2 core proteins and 1 * 6400 + 1 * 7200 + 1 * 9200 + 1 * 11000 and 1 * 13400); Bos taurus [Borchart 1985]
- 13400 Da (Q-binding protein, SDS-PAGE); Bos taurus [Schaegger 1986]
- 134000 Da (sedimentation equilibrium); Neurospora crassa [Weiss 1979]
- 139000 Da (diffusion coefficient/sedimentation coefficient); Neurospora crassa [Weiss 1979]
- 14000 Da (1 * 40000 + 1 * 34000 + 1 * 24000 + 1 * 14000, SDS-PAGE); Cereibacter sphaeroides [Andrews 1990]
- 14000 Da (1 * 40100 + 1 * 32600 + 1 * 19000 + 1 * 14000, SDS-PAGE); Cereibacter sphaeroides [Guergova-Kuras 1999]
- 14000 Da (1 * 44000 + 1 * 40000 + 2 * 31000 + 1 * 25000 + 1 * 17000 + 1 * 14000 + 1 * 11000, SDS-PAGE); Saccharomyces cerevisiae [Van Loon 1983a]
- 14000 Da (1 * 44000 + 1 * 40000 + 2 * 32000 + 1 * 17000 + 1 * 14000 + 1 * 11000, SDS-PAGE); Saccharomyces cerevisiae [Katan 1976]
- 14000 Da (1 * 47000 + 1 * 39000 + 2 * 31000 + 1 * 23000 + 1 * 14000 + 1 * 13000 + 1 * 11000, core protein 1, core protein 2, cytochrome b, cytochrome c1, Riseke FeS protein, SDS-PAGE); Saccharomyces cerevisiae [Hauska 1983]
- 14000 Da (1 * 50000 + 1 * 45000 + 2 * 31000 + 1 * 25000 + 1 * 14000 + 1 * 11500 + 1 * 11200, SDS-PAGE); Neurospora crassa [Van Loon 1983a]
- 14000 Da (1 * 52000 + 1 * 45000 + 1 * 30000 + 1 * 31000 + 1 * 25000 + 1 * 14000 + 1 * 12000 + 1 * 9000, core protein 1, core protein 2, cytochrome b, cytochrome c1, Riseke FeS protein, SDS-PAGE); Neurospora crassa [Hauska 1983]
- 14000 Da (1 * 52000 + 1 * 45000 + 1 * 31000 + 1 * 30000 + 1 * 25000 + 1 * 14000 + 1 * 12000 + 1 * 9000, SDS-PAGE); Neurospora crassa [Wikström 1981]
- 14000 Da (QP-C, ubiquinone binding protein, amino acid sequence); Saccharomyces cerevisiae [Wakabayashi 1985]
- 14000 Da (each monomeric subunit contains 2 cytochromes b, 2 * 30000, a cytochrome c1, 1 * 31000, an iron-sulfur subunit, 1 * 25000 and 6 subunits without known prosthetic groups, 1 * 9000, 1 * 11000, 1 * 14000, 1 * 45000 and 1 * 52000); Neurospora crassa [Weiss 1979]
- 15000 Da (1 * 50000 + 1 * 47000 + 1 * 29000 + 1 * 26000 + 1 * 15000 + 1 * 13000 + 1 * 10000, SDS-PAGE); Bos taurus [Nelson 1978]
- 15000 Da (1 + 47000 + 1 * 35000 + 1 * 21000 + 1 * 15000 + 1 * 13000, SDS-PAGE); Saccharomyces cerevisiae [Palmer 1978]
- 15000 Da (2 * 15000 + 1 * 43000 + 1 * 25000 + 1 * 11500 + 1 * 47000 + 1 * 43000 + 1 * 8000, multicomponent complex with 2 molecules of cytochrome b, one molecule each of cytochrome c1, iron-sulfur protein, antimycin-binding protein, core protein I, core protein II and one unknown peptide, SDS-PAGE); Bos taurus [Rieske 1976]
- 16000 Da (1 * 22500 + 1 * 31000/38000 + 1 * 22000 + 1 * 16000 + 1 * 8000, cytochrome b, cytochrome f, Rieske FeS protein, SDS-PAGE); Trichormus variabilis [Hauska 1983]
- 16000 Da (1 * 47000 + 1 * 45000 + 1 * 30000 + 1 * 25000 + 1 * 16000 + 1 * 10000 + 1 * 6000, SDS-PAGE); Bos taurus, Neurospora crassa [Engel 1983]
- 17000 Da (1 * 23000 + 1 * 33000/34000 + 1 * 20000 + 1 * 17000 + 1 * 5000, cytochrome b, cytochrome c1, Rieske FeS protein, SDS-PAGE); Spinacia oleracea [Hauska 1983]
- 17000 Da (1 * 23000 + 1 * 33000/34000 + 1 * 20000 + 1 * 17000 + 1 * 5000, cytochrome b, cytochrome f, Rieske FeS protein, SDS-PAGE); Spinacia oleracea [Hauska 1983]
- 17000 Da (1 * 44000 + 1 * 40000 + 2 * 31000 + 1 * 25000 + 1 * 17000 + 1 * 14000 + 1 * 11000, SDS-PAGE); Saccharomyces cerevisiae [Van Loon 1983a]
- 17000 Da (1 * 44000 + 1 * 40000 + 2 * 32000 + 1 * 17000 + 1 * 14000 + 1 * 11000, SDS-PAGE); Saccharomyces cerevisiae [Katan 1976]
- 18000 Da (1 * 44000 + 1 * 43000 + 1 * 32000 + 1 * 24000 + 1 * 22000 + 1 * 20000 + 1 * 18000, SDS-PAGE, 12% gel); Bos taurus [Palmer 1978]
- 19000 Da (FeS-protein, SDS-PAGE); Cereibacter sphaeroides [Guergova-Kuras 1999]
- 20000 Da; Paracoccus denitrificans [Yang 1986]
- 20000 Da (1 * 23000 + 1 * 33000/34000 + 1 * 20000 + 1 * 17000 + 1 * 5000, cytochrome b, cytochrome c1, Rieske FeS protein, SDS-PAGE); Spinacia oleracea [Hauska 1983]
- 20000 Da (1 * 23000 + 1 * 33000/34000 + 1 * 20000 + 1 * 17000 + 1 * 5000, cytochrome b, cytochrome f, Rieske FeS protein, SDS-PAGE); Spinacia oleracea [Hauska 1983]
- 20000 Da (1 * 44000 + 1 * 43000 + 1 * 32000 + 1 * 24000 + 1 * 22000 + 1 * 20000 + 1 * 18000, SDS-PAGE, 12% gel); Bos taurus [Palmer 1978]
- 20000 Da (Rieske iron sulfur protein); Bos taurus [Yang 1986]
- 200000 Da (minimum molecular weight, calculated from heme contents); Bos taurus [von Jagow 1978]
- 200000 Da (protein determination); Cereibacter sphaeroides [Gabellini 1982]
- 207500 Da (summation of protein components); Bos taurus [Rieske 1976]
- 21000 Da (1 + 47000 + 1 * 35000 + 1 * 21000 + 1 * 15000 + 1 * 13000, SDS-PAGE); Saccharomyces cerevisiae [Palmer 1978]
- 21540 Da (Rieske iron sulfur protein, apoprotein, amino acid sequence); Bos taurus [Schaegger 1987]
- 216000 Da (bc1 subcomplex, SDS-PAGE); Bos taurus [Schaegger 1986]
- 21608 Da (1 * 49209 + 1 * 46520 + 1 * 42588 + 1 * 27285 + 1 * 21608 + 1 * 13345 + 1 * 9588 + 1 * 9174 + 1 * 7955 + 1 * 7326 + 1 * 6519, core protein I, core protein II, cytochrome b, cytochrome c1, iron-sulfur protein, cytochrome b-associated protein, core associated protein, hinge protein, ISP targeting peptide, cytochrome c1-associated protein, ISP-associated protein, calculated from amino acid sequence of the mature protein); Bos taurus [Schaegger 1995]
- 21630 Da (1 * 48960 + 1 * 46808 + 1 * 42727 + 1 * 27350 + 1 * 21630 + 1 * 13380 + 1 * 9261 + 1 * 8053, calculated from the amino acid sequence of the mature protein); Homo sapiens [Schaegger 1995]
- 21710 Da (Rieske iron sulfur protein, holoprotein, including [Fe2-S2] cluster, amino acid sequence); Bos taurus [Schaegger 1987]
- 22000 Da (1 * 22500 + 1 * 31000/38000 + 1 * 22000 + 1 * 16000 + 1 * 8000, cytochrome b, cytochrome f, Rieske FeS protein, SDS-PAGE); Trichormus variabilis [Hauska 1983]
- 22000 Da (1 * 44000 + 1 * 43000 + 1 * 32000 + 1 * 24000 + 1 * 22000 + 1 * 20000 + 1 * 18000, SDS-PAGE, 12% gel); Bos taurus [Palmer 1978]
- 22400 Da (1 * 35000 + 1 * 31000 + 1 * 22400, cytochrome b, cytochrome c1 and Rieske iron-sulfur protein, SDS-PAGE); Rhodospirillum rubrum [Kriauciunas 1989]
- 22500 Da (1 * 22500 + 1 * 31000/38000 + 1 * 22000 + 1 * 16000 + 1 * 8000, cytochrome b, cytochrome f, Rieske FeS protein, SDS-PAGE); Trichormus variabilis [Hauska 1983]
- 23000 Da (1 * 23000 + 1 * 33000/34000 + 1 * 20000 + 1 * 17000 + 1 * 5000, cytochrome b, cytochrome c1, Rieske FeS protein, SDS-PAGE); Spinacia oleracea [Hauska 1983]
- 23000 Da (1 * 23000 + 1 * 33000/34000 + 1 * 20000 + 1 * 17000 + 1 * 5000, cytochrome b, cytochrome f, Rieske FeS protein, SDS-PAGE); Spinacia oleracea [Hauska 1983]
- 23000 Da (1 * 47000 + 1 * 39000 + 2 * 31000 + 1 * 23000 + 1 * 14000 + 1 * 13000 + 1 * 11000, core protein 1, core protein 2, cytochrome b, cytochrome c1, Riseke FeS protein, SDS-PAGE); Saccharomyces cerevisiae [Hauska 1983]
- 238000 Da (estimated from a specific cytochrome c1 content of 4.2 nmol/mg protein); Bos taurus [Shimomura 1986]
- 24000 Da (1 * 40000 + 1 * 34000 + 1 * 24000 + 1 * 14000, SDS-PAGE); Cereibacter sphaeroides [Andrews 1990]
- 24000 Da (1 * 43000 + 1 * 40000 + 1 * 28000 + 1 * 29000 + 1 * 24000 + 1 * 12000 + 1 * 8000 + 1 * 5000, stoichiometry determination); Bos taurus [Marres 1977]
- 24000 Da (1 * 44000 + 1 * 33000 + 1 * 24000, cytochrome b, cytochrome c1 and [2Fe-2S] cluster, SDS-PAGE); Rhodobacter capsulatus [Robertson 1993]
- 24000 Da (1 * 44000 + 1 * 43000 + 1 * 32000 + 1 * 24000 + 1 * 22000 + 1 * 20000 + 1 * 18000, SDS-PAGE, 12% gel); Bos taurus [Palmer 1978]
- 24000 Da (1 * 46000 + 1 * 43000 + 1 * 29000 + 1 * 28000 + 1 * 24000 + 1 * 12000 + 1 * 8000 + 1 * 6000, SDS-PAGE); Bos taurus [Wikström 1981]
- 24000 Da (1 * 48000 + 1 * 30000 + 1 * 24000 + 1 * 12000, SDS-PAGE); Cereibacter sphaeroides [Yu 1982b]
- 24000 Da (1 * 49000 + 1 * 45000 + 1 * 34000 + 1 * 29000 + 1 * 24000 + 1 * 12700 + 1 * 11000 + 1 * 9000, SDS-PAGE); Bos taurus [Marres 1977]

Enzyme: EC 7.1.1.8: quinol-cytochrome-c reductase.

References:
[Hauska 1983] Hauska, G.; Hurt, E.; Gabellini, N.; Lockau, W. Comparative aspects of quinol-cytochrome c/plastocyanin oxidoreductases (1983), Biochim. Biophys. Acta, 726, 97-133.
[Wikström 1981] Wikström, M.; Krab, K.; Saraste, M. Proton-translocating cytochrome complexes (1981), Annu. Rev. Biochem., 50, 623-655.
[Katan 1976] Katan, M.B.; Pool, L.; Groot, G.S.P. The cytochrome bc1 complex of yeast mitochondria. Isolation and partial characterization of the cytochrome bc1 complex and cytochrome b (1976), Eur. J. Biochem., 65, 95-105.
[Rieske 1976] Rieske, J.S. Composition, structure, and function of complex III of the respiratory chain (1976), Biochim. Biophys. Acta, 456, 195-247.
[Marres 1977] Marres, C.A.M.; Slater, E.C. Polypeptide composition of purified QH2: cytochrome c oxidoreductase from beef-heart mitochondria (1977), Biochim. Biophys. Acta, 462, 531-548.
[Nelson 1977] Nelson, B.D.; Mendel-Hartvig, I. Immunological studies on beef-heart ubiquinol-cytochrome c reductase (complex III) (1977), Eur. J. Biochem., 80, 267-274.
[Nelson 1978] Nelson, B.D.; Gellerfors, P. Characterization and resolution of complex III from beef heart mitochondria (1978), Methods Enzymol., 53, 80-91.
[Palmer 1978] Palmer, G. Complex III from bakers yeast (1978), Methods Enzymol., 53, 113-121.
[von Jagow 1978] von Jagow, G.; Schaegger, H.; Engel, W.D.; Riccio, P.; Kolb, H.J.; Klingenberg, M. Complex III from beef heart: isolation by hydroxyapatite chromatography in Triton X-100 and characterization (1978), Methods Enzymol., 53, 92-98.
[Weiss 1979] Weiss, H.; Kolb, H.J. Isolation of mitochondrial succinate: ubiquinone reductase, cytochrome c reductase and cytochrome c oxidase from Neurospora crassa using nonionic detergent (1979), Eur. J. Biochem., 99, 139-149.
[Gabellini 1982] Gabellini, N.; Bowyer, J.R.; Hurt, E.; Melandri, B.A.; Hauska, G. A cytochrome b/c1 complex with ubiquinol--cytochrome c2 oxidoreductase activity from Rhodopseudomonas sphaeroides GA (1982), Eur. J. Biochem., 126, 105-110.
[Yu 1982b] Yu, L.; Yu, C.A. Isolation and properties of the cytochrome B-C1 complex from Rhodopseudomonas sphaeroides (1982), Biochem. Biophys. Res. Commun., 108, 1285-1292.
[Van Loon 1982] Van Loon, A.P.G.M.; de Groot, R.; van Eyk, E.; van der Horst, G.T.J.; Grivell, L.A. Isolation and characterization of nuclear genes coding for subunits of the yeast ubiquinol-cytochrome c reductase complex (1982), Gene, 20, 323-337.
[Engel 1983] Engel, W.D.; Schaegger, H.; von Jagow, G. Isolation of complex III from various mitochondria. Comparison of the structural and functional properties of the preparations from beef heart, calf liver and Neurospora crassa (1983), Hoppe-Seyler's Z. Physiol. Chem., 364, 1753-1763.
[Van Loon 1983a] Van Loon, A.P.G.M.; Kreike, J.; de Ronde, A.; van der Horst, G.T.; Gasser, S.M.; Grivell, L.A. Biosynthesis of the ubiquinol-cytochrome c reductase complex in yeast. Characterization of precursor forms of the 44-kDa, 40-kDa and 17-kDa subunits and identification of individual messenger RNAs for these and other imported subunits of the complex (1983), Eur. J. Biochem., 135, 457-463.
[Speck 1984] Speck, S.H.; Margoliash, E. Characterization of the interaction of cytochrome c and mitochondrial ubiquinol-cytochrome c reductase (1984), J. Biol. Chem., 259, 1064-1072.
[Borchart 1985] Borchart, U.; Machleidt, W.; Schaegger, H.; Link, T.A.; von Jagow, G. Isolation and amino acid sequence of the 8 kDa DCCD-binding protein of beef heart ubiquinol:cytochrome c reductase (1985), FEBS Lett., 191, 125-130.
[Wakabayashi 1985] Wakabayashi, S.; Takao, T.; Shimonishi, Y.; Kuramitsu, S.; Matsubara, H.; Wang, T.Y.; Zhang, Z.P.; King, T.E. Complete amino acid sequence of the ubiquinone binding protein (QP-C), a protein similar to the 14,000-dalton subunit of the yeast ubiquinol-cytochrome c reductase complex (1985), J. Biol. Chem., 260, 337-343.
[Borchart 1986] Borchart, U.; Machleidt, W.; Schaegger, H.; Link, T.A.; von Jagow, G. Isolation and amino acid sequence of the 9.5 kDa protein of beef heart ubiquinol:cytochrome c reductase (1986), FEBS Lett., 200, 81-86.
[Linke 1986] Linke, P.; Weiss, H. Reconstitution of ubiquinol-cytochrome-c reductase from Neurospora mitochondria with regard to subunits I and II (1986), Methods Enzymol., 126, 201-210.
[Schaegger 1986] Schaegger, H.; Link, T.A.; Engel, W.D.; von Jagow, G. Isolation of the eleven protein subunits of the bc1 complex from beef heart (1986), Methods Enzymol., 126, 224-237.
[Shimomura 1986] Shimomura, Y.; Nishikimi, M.; Ozawa, T. Purification of the iron-sulfur protein, ubiquinone-binding protein, and cytochrome c1 from a single source of mitochondrial complex III (1986), Anal. Biochem., 153, 126-131.
[Tzagoloff 1986] Tzagoloff, A.; Wu, M.; Crivellone, M. Assembly of the mitochondrial membrane system. Characterization of COR1, the structural gene for the 44-kilodalton core protein of yeast coenzyme QH2-cytochrome c reductase (1986), J. Biol. Chem., 261, 17163-17169.
[Valpuesta 1986] Valpuesta, J.M.; Arrondo, J.L.R.; Barbero, M.C.; Pons, M.; Goni, F.M. Membrane-surfactant interactions. The role of surfactant in mitochondrial complex III-phospholipid-triton X-100 mixed micelles (1986), J. Biol. Chem., 261, 6578-6584.
[Yang 1986] Yang, X.; Trumpower, B.L. Purification of a three-subunit ubiquinol-cytochrome c oxidoreductase complex from Paracoccus denitrificans [published erratum appears in J Biol Chem 1986 Nov 25;261(33):15813] (1986), J. Biol. Chem., 261, 12282-12289.
[Daldal 1987] Daldal, F.; Davidson, E.; Cheng, S. Isolation of the structural genes for the Rieske Fe-S protein, cytochrome b and cytochrome c1 all components of the ubiquinol: cytochrome c2 oxidoreductase complex of Rhodopseudomonas capsulata (1987), J. Mol. Biol., 195, 1-12.
[Meinhardt 1987] Meinhardt, S.W.; Yang, X.; Trumpower, B.L.; Ohnishi, T. Identification of a stable ubisemiquinone and characterization of the effects of ubiquinone oxidation-reduction status on the Rieske iron-sulfur protein in the three-subunit ubiquinol-cytochrome c oxidoreductase complex of Paracoccus denitrificans (1987), J. Biol. Chem., 262, 8702-8706.
[Schaegger 1987] Schaegger, H.; Borchart, U.; Link, T.A.; von Jagow, G. Isolation and amino acid sequence of the Rieske iron sulfur protein of beef heart ubiquinol:cytochrome c reductase (1987), FEBS Lett., 219, 161-168.
[Weiss 1987] Weiss, H.; Linke, P.; Haiker, H.; Leonard, K. Structure and function of the mitochondrial ubiquinol: cytochrome c reductase and NADH: ubiquinone reductase (1987), Biochem. Soc. Trans., 15, 100-103.
[Gonzales-Halphen 1988] Gonzales-Halphen, D.; Lindorfer, A.; Capaldi, M.A. Subunit arrangement in beef heart complex III (1988), Biochemistry, 27, 7021-7031.
[Kriauciunas 1989] Kriauciunas, A.; Yu, L.; Yu, C.A.; Wynn, R.M.; Knaff, D.B. The Rhodospirillum rubrum cytochrome bc1 complex: peptide composition, prosthetic group content and quinone binding (1989), Biochim. Biophys. Acta, 976, 70-76.
[Andrews 1990] Andrews, K.M.; Crofts, A.R.; Gennis, R.B. Large-scale purification and characterization of a highly active four-subunit cytochrome bc1 complex from Rhodobacter sphaeroides (1990), Biochemistry, 29, 2645-2651.
[Schmitt 1990] Schmitt, M.E.; Phillips, J.D.; Trumpower, B.L. Genetic controls of mitochondrial development and function. Genetic analysis of subunits 6 and 9 of yeast ubiquinol-cytochrome c oxidoreductase complex (1990), Biochim. Biophys. Acta, 1018, 119-123.
[Usui 1990] Usui, S.; Yu, L.; Yu, C.A. The small molecular mass ubiquinone-binding protein (QPc-9.5 kDa) in mitochondrial ubiquinol-cytochrome c reductase: isolation, ubiquinone-binding domain, and immunoinhibition (1990), Biochemistry, 29, 4618-4626.
[Robertson 1993] Robertson, D.E.; Ding, H.; Chelminski, P.R.; Slaughter, C.; Hsu, J.; Moomaw, C.; Tokito, M.; Dutton, P.L.; Daldal, F. Hydroubiquinone-cytochrome c2 oxidoreductase from Rhodobacter capsulatus: Definition of a minimal, functional isolated preparation (1993), Biochemistry, 32, 1310-1317.
[Saribas 1995] Saribas, A.S.; Ding, H.; Dutton, P.L.; Daldal, F. Tyrosine 147 of cytochrome b is required for efficient electron transfer at the ubihydroquinone oxidase site (Qo) of the cytochrome bc1 complex (1995), Biochemistry, 34, 16004-16012.
[Schaegger 1995] Schaegger, H.; Brandt, U.; Gencic, S.; von Jagow, G. Ubiquinol-cytochrome-c reductase from human and bovine mitochondria (1995), Methods Enzymol., 260, 82-96.
[Bouzidi 1996] Bouzidi, M.F.; Carrier, H.; Godinot, C. Antimycin resistance and ubiquinol cytochrome c reductase instability associated with a human cytochrome b mutation (1996), Biochim. Biophys. Acta, 1317, 199-209.
[Orii 1997] Orii, Y.; Miki, T. Oxidation process of bovine heart ubiquinol-cytochrome c reductase as studied by stopped-flow rapid-scan spectrophotometry and simulations based on the mechanistic Q cycle model (1997), J. Biol. Chem., 272, 17594-17604.
[Guergova-Kuras 1999] Guergova-Kuras, M.; Salcedo-Hernandez, R.; Bechmann, G.; Kuras, R.; Gennis, R.B.; Crofts, A.R. Expression and one-step purification of a fully active polyhistidine-tagged cytochrome bc1 complex from Rhodobacter sphaeroides (1999), Protein Expr. Purif., 15, 370-380.
[Schuetz 2003] Schuetz, M.; Schoepp-Cothenet, B.; Lojou, E.; Woodstra, M.; Lexa, D.; Tron, P.; Dolla, A.; Durand, M.C.; Stetter, K.O.; Baymann, F. The naphthoquinol oxidizing cytochrome bc1 complex of the hyperthermophilic knallgasbacterium Aquifex aeolicus: properties and phylogenetic relationships (2003), Biochemistry, 42, 10800-10808.
[Ritter 2003] Ritter, M.; Anderka, O.; Ludwig, B.; Mantele, W.; Hellwig, P. Electrochemical and FTIR spectroscopic characterization of the cytochrome bc1 complex from Paracoccus denitrificans: evidence for protonation reactions coupled to quinone binding (2003), Biochemistry, 42, 12391-12399.
[Gao 2003] Gao, X.; Wen, X.; Esser, L.; Quinn, B.; Yu, L.; Yu, C.A.; Xia, D. Structural basis for the quinone reduction in the bc1 complex: a comparative analysis of crystal structures of mitochondrial cytochrome bc1 with bound substrate and inhibitors at the Qi site (2003), Biochemistry, 42, 9067-9080.
[Trumpower 2002] Trumpower, B.L. A concerted, alternating sites mechanism of ubiquinol oxidation by the dimeric cytochrome bc1 complex (2002), Biochim. Biophys. Acta, 1555, 166-173.
[Hunte 2002] Hunte, C.; Solmaz, S.; Lange, C. Electron transfer between yeast cytochrome bc1 complex and cytochrome c: a structural analysis (2002), Biochim. Biophys. Acta, 1555, 21-28.
[Zhang 2002] Zhang, L.; Li, Z.; Quinn, B.; Yu, L.; Yu, C.A. Nonoxidizable ubiquinol derivatives that are suitable for the study of the ubiquinol oxidation site in the cytochrome bc1 complex (2002), Biochim. Biophys. Acta, 1556, 226-232.
[Gutierrez-Cirlos 2002] Gutierrez-Cirlos, E.B.; Trumpower, B.L. Inhibitory analogs of ubiquinol act anti-cooperatively on the yeast cytochrome bc1 complex. Evidence for an alternating, half-of-the-sites mechanism of ubiquinol oxidation (2002), J. Biol. Chem., 277, 1195-1202.
[Covian 2004] Covian, R.; Gutierrez-Cirlos, E.B.; Trumpower, B.L. Anti-cooperative oxidation of ubiquinol by the yeast cytochrome bc1 complex (2004), J. Biol. Chem., 279, 15040-15049.
[Sun 2003] Sun, G.; Kinter, M.T.; Anderson, V.E. Mass spectrometric characterization of mitochondrial electron transport complexes: subunits of the rat heart ubiquinol-cytochrome c reductase (2003), J. Mass Spectrom., 38, 531-539.
[Schilling 2006] Schilling, B.; Murray, J.; Yoo, C.B.; Row, R.H.; Cusack, M.P.; Capaldi, R.A.; Gibson, B.W. Proteomic analysis of succinate dehydrogenase and ubiquinol-cytochrome c reductase (complex II and III) isolated by immunoprecipitation from bovine and mouse heart mitochondria (2006), Biochim. Biophys. Acta, 1762, 213-222.
[Cape 2005a] Cape, J.L.; Bowman, M.K.; Kramer, D.M. Reaction intermediates of quinol oxidation in a photoactivatable system that mimics electron transfer in the cytochrome bc1 complex (2005), J. Am. Chem. Soc., 127, 4208-4215.
[Kessl 2005] Kessl, J.J.; Ha, K.H.; Merritt, A.K.; Lange, B.B.; Hill, P.; Meunier, B.; Meshnick, S.R.; Trumpower, B.L. Cytochrome b mutations that modify the ubiquinol-binding pocket of the cytochrome bc1 complex and confer anti-malarial drug resistance in Saccharomyces cerevisiae (2005), J. Biol. Chem., 280, 17142-17148.
[Covian 2006] Covian, R.; Trumpower, B.L. Regulatory interactions between ubiquinol oxidation and ubiquinone reduction sites in the dimeric cytochrome bc1 complex (2006), J. Biol. Chem., 281, 30925-30932.
[Ding 2006] Ding, M.G.; di Rago, J.P.; Trumpower, B.L. Investigating the Qn site of the cytochrome bc1 complex in Saccharomyces cerevisiae with mutants resistant to ilicicolin H, a novel Qn site inhibitor (2006), J. Biol. Chem., 281, 36036-36043.
[Dadak 2008] Dadak, V.; Holik, M. Electrostatic attraction between cytochrome bc1 and cytochrome c affects kinetics of cytochrome c reduction (2008), Biochemistry (Moscow), 73, 870-880.
[Braun 2009] Braun, H.P.; Sunderhaus, S.; Boekema, E.J.; Kouril, R. Chapter 10 purification of the cytochrome C reductase/cytochrome C oxidase super complex of yeast mitochondria (2009), Methods Enzymol., 456, 183-190.
[Kleinschroth 2011] Kleinschroth, T.; Castellani, M.; Trinh, C.H.; Morgner, N.; Brutschy, B.; Ludwig, B.; Hunte, C. X-ray structure of the dimeric cytochrome bc1 complex from the soil bacterium Paracoccus denitrificans at 2.7-A resolution (2011), Biochim. Biophys. Acta, 1807, 1606-1615.
[Zhou 2012] Zhou, F.; Yin, Y.; Su, T.; Yu, L.; Yu, C.A. Oxygen dependent electron transfer in the cytochrome bc complex (2012), Biochim. Biophys. Acta, 1817, 2103-2109.
[Xia 2013] Xia, D.; Esser, L.; Tang, W.K.; Zhou, F.; Zhou, Y.; Yu, L.; Yu, C.A. Structural analysis of cytochrome bc1 complexes: implications to the mechanism of function (2013), Biochim. Biophys. Acta, 1827, 1278-1294.
[Yin 2010] Yin, Y.; Yang, S.; Yu, L.; Yu, C.A. Reaction mechanism of superoxide generation during ubiquinol oxidation by the cytochrome bc1 complex (2010), J. Biol. Chem., 285, 17038-17045.
[Chang 2015] Chang, J.; Jung, H.J.; Park, H.J.; Cho, S.W.; Lee, S.K.; Kwon, H.J. Cell-permeable mitochondrial ubiquinol-cytochrome c reductase binding protein induces angiogenesis in vitro and in vivo (2015), Cancer Lett., 366, 52-60 .
[Refojo 2017] Refojo, P.N.; Calisto, F.; Ribeiro, M.A.; Teixeira, M.; Pereira, M.M. The monoheme cytochrome c subunit of Alternative Complex III is a direct electron donor to caa3 oxygen reductase in Rhodothermus marinus (2017), Biol. Chem., 398, 1037-1044 .